MNXR113595: 4-hydroxycinnamoyl-CoA:anthocyanin-3-O-glucoside 6''-O-acyltransferase

Reaction: (E)-4-coumaroyl-CoA (MNXM1363816) + an anthocyanidin 3-O-beta-D-glucoside (MNXM738235) = H(+) (MNXM1) + CoA (MNXM727276) + an anthocyanidin 3-O-[6-O-(4-hydroxycinnamoyl)-beta-D-glucoside] (MNXM97210)
Mass and charge balanced.
EC numbers: 2.3.1.215 (anthocyanidin 3-O-glucoside 6''-O-acyltransferase)

The same reaction in each source database:
- KEGG R10237 (4-hydroxycinnamoyl-CoA:anthocyanin-3-O-glucoside 6''-O-acyltransferase): p-Coumaroyl-CoA + Anthocyanidin 3-O-beta-D-glucoside <=> CoA + Anthocyanidin 3-O-[6-O-(4-hydroxycinnamoyl)-beta-D-glucoside]
- Rhea 35411: an anthocyanidin 3-O-beta-D-glucoside + (E)-4-coumaroyl-CoA = an anthocyanidin 3-O-[6-O-(4-hydroxycinnamoyl)-beta-D-glucoside] + CoA + H(+)
